Inula flower
KEGG drug D09155

Properties:
- Source: Inula japonica, Inula linariaefolia, Inula britannica, Inula
- Component: Taraxasterol

Efficacy:
- Antitussive, Expectorant

Classification:
- Risk category of Japanese OTC drugs > Second-class OTC drugs > Crude drugs > Inula flower
- Crude drugs > Dicot plants: asterids > Asteraceae (daisy family)

Comment:
- Asteraceae (daisy family) Inula flower

Cross-references:
- PubChem: 96025835
